# KojR regulon

Organism: Caldicellulosiruptor saccharolyticus DSM 8903
Source: RegPrecise 3
Regulator type: Transcription factor
Regulation mode: repressor
Size: 6 genes in 2 operons
Method: comparative genomics reconstruction; positions are relative to the first gene's start codon

Regulated operons:
- kojE-kojF-kojG-kojR. Site: TGTCGAAAACATTTCCGAAA at -53 (score 5.2). Genes: kojE (Csac_0440): Kojibiose ABC transporter, substrate-binding protein; kojF (Csac_0441): Kojibiose ABC transporter, permease protein 1; kojG (Csac_0442): Kojibiose ABC transporter, permease protein 2; kojR (Csac_0443): Kojibiose utilization transcriptional regulator KojR, LacI family.
- pgmB-kojP. Site: TATTGAAAACAATTCGAAAA at -71 (score 4.8). Genes: pgmB (Csac_0438): Beta-phosphoglucomutase (EC 5.4.2.6); kojP (Csac_0439): Kojibiose phosphorylase (EC 2.4.1.230).

Biological process: Kojibiose utilization
Effector: Kojibiose
Regulator family: LacI
Regulator locus tag: Csac_0443
Regulog: KojR - Thermoanaerobacterales
